Caption: Suggested pathway of MBL-AB01 biosynthesis. The first steps leading to compound 10 coincide with the proposed pathway for xantholipin (22), after which a hydroxyl group is introduced at C22 by an oxygenase, and the C26 methyl group is converted to a carboxylic acid through the combined action of an oxygenase and two oxidoreductases. The identity of the enzymes involved in the last steps is still unknown. Compound numbers for intermediates are the same as in the xantholipin biosynthesis pathway. The most recent modifications that have been introduced are highlighted. Locus_tags for A. fjordicus ADI127-7 genes (GenBank accession NZ_CP016076) showing high-sequence similarity to the genes of the xantholipin cluster are indicated (For full description, see Table S4). Minimal PKS: UA74_RS11085 (acyl carrier protein [ACP]), UA74_RS11080 (ketosynthase chain-length factor [CLF]), UA74_RS11075 (beta-ketoacyl-ACP synthase family protein); Keto Reductases (KR): UA74_RS11100 and UA74_RS10955 (SDR family oxidoreductases); cyclases: UA74_RS11090, UA74_RS11070, and UA74_RS11065; the S-adenosyl-L-methionine (SAM)-dependent methyltransferases UA74_RS10985 and UA74_RS10995; the atypical Baeyer-Villiger monooxygenase (BVMO) UA74_RS10990; the halogenase UA74_RS10945; and the asparagine synthetase-like amide synthetase UA74_RS11045. Several monooxygenases and oxidoreductases are found in the cluster. Based on homology to the xan-genes, the generation of five from four possibly involves the monooxygenases UA74_RS10975, UA74_RS11110, UA74_RS11105, and UA74_RS11095 as well as the monooxygenase-like (XanT homolog) UA74_RS11035
Paper: Discovery of MBL-AB01: a novel antibacterial xanthone antibiotic with high activity against methicillin-resistant Staphylococcus aureus. Kristin Fløgstad Degnes, et al. Appl Environ Microbiol. 2026 Jan;92(1). PMC12838262, F6
Pathway figure: Suggested pathway of MBL-AB01 biosynthesis
